fibronectin type III domain-containing protein 7
KEGG ortholog K24487
Symbol: FNDC7

Functional classification:
* KEGG Orthology (KO) > Brite Hierarchies > Protein families: signaling and cellular processes > Domain-containing proteins not elsewhere classified
* Domain-containing proteins not elsewhere classified > Fibronectin (FN) domain-containing proteins > Fibronectin type III domain-containing proteins

Genes in model organisms:
* Homo sapiens (human): FNDC7
* Mus musculus (house mouse): Fndc7
* Rattus norvegicus (rat): Fndc7
* Danio rerio (zebrafish): fndc7a

References:
* Park SL et al. Association of internal smoking dose with blood DNA methylation in three racial/ethnic populations. Clin Epigenetics 10:110 (2018) doi:10.1186/s13148-018-0543-7
